4-methylumbelliferyl glucuronide
Homo sapiens, Comparative Toxicogenomics Database, MeSH C034888

Interactions in context:
- belinostat inhibits the reaction [[UGT1A1 protein results in increased glucuronidation of Hymecromone] which results in increased chemical synthesis of 4-methylumbelliferyl glucuronide] (PMID 33290829)
- Diclofenac inhibits the reaction [[UGT1A1 protein results in increased glucuronidation of Hymecromone] which results in increased chemical synthesis of 4-methylumbelliferyl glucuronide] (PMID 33290829)
- pterostilbene inhibits the reaction [[UGT1A1 protein results in increased metabolism of Hymecromone] which results in increased chemical synthesis of 4-methylumbelliferyl glucuronide] (PMID 31812603)
- [UGT1A1 protein results in increased glucuronidation of Hymecromone] which results in increased chemical synthesis of 4-methylumbelliferyl glucuronide (PMID 33290829)
- [UGT1A1 protein results in increased metabolism of Hymecromone] which results in increased chemical synthesis of 4-methylumbelliferyl glucuronide (PMID 31812603)
- [UGT1A10 protein results in increased glucuronidation of Hymecromone] which results in increased chemical synthesis of 4-methylumbelliferyl glucuronide (PMID 33290829)
- Androsterone inhibits the reaction [[UGT1A3 protein results in increased glucuronidation of Hymecromone] which results in increased chemical synthesis of 4-methylumbelliferyl glucuronide] (PMID 33290829)
- belinostat inhibits the reaction [[UGT1A3 protein results in increased glucuronidation of Hymecromone] which results in increased chemical synthesis of 4-methylumbelliferyl glucuronide] (PMID 33290829)
- pterostilbene inhibits the reaction [[UGT1A3 protein results in increased metabolism of Hymecromone] which results in increased chemical synthesis of 4-methylumbelliferyl glucuronide] (PMID 31812603)
- [UGT1A3 protein results in increased glucuronidation of Hymecromone] which results in increased chemical synthesis of 4-methylumbelliferyl glucuronide (PMID 33290829)
- [UGT1A3 protein results in increased metabolism of Hymecromone] which results in increased chemical synthesis of 4-methylumbelliferyl glucuronide (PMID 31812603)
- belinostat inhibits the reaction [[UGT1A6 protein results in increased glucuronidation of Hymecromone] which results in increased chemical synthesis of 4-methylumbelliferyl glucuronide] (PMID 33290829)
- Diclofenac inhibits the reaction [[UGT1A6 protein results in increased glucuronidation of Hymecromone] which results in increased chemical synthesis of 4-methylumbelliferyl glucuronide] (PMID 33290829)
- pterostilbene inhibits the reaction [[UGT1A6 protein results in increased metabolism of Hymecromone] which results in increased chemical synthesis of 4-methylumbelliferyl glucuronide] (PMID 31812603)
- [UGT1A6 protein results in increased glucuronidation of Hymecromone] which results in increased chemical synthesis of 4-methylumbelliferyl glucuronide (PMID 33290829)
- [UGT1A6 protein results in increased metabolism of Hymecromone] which results in increased chemical synthesis of 4-methylumbelliferyl glucuronide (PMID 31812603)
- belinostat inhibits the reaction [[UGT1A7 protein results in increased glucuronidation of Hymecromone] which results in increased chemical synthesis of 4-methylumbelliferyl glucuronide] (PMID 33290829)
- Diclofenac inhibits the reaction [[UGT1A7 protein results in increased glucuronidation of Hymecromone] which results in increased chemical synthesis of 4-methylumbelliferyl glucuronide] (PMID 33290829)
- [UGT1A7 protein results in increased glucuronidation of Hymecromone] which results in increased chemical synthesis of 4-methylumbelliferyl glucuronide (PMID 33290829)
- belinostat inhibits the reaction [[UGT1A8 protein results in increased glucuronidation of Hymecromone] which results in increased chemical synthesis of 4-methylumbelliferyl glucuronide] (PMID 33290829)
- Phenylbutazone inhibits the reaction [[UGT1A8 protein results in increased glucuronidation of Hymecromone] which results in increased chemical synthesis of 4-methylumbelliferyl glucuronide] (PMID 33290829)
- pterostilbene inhibits the reaction [[UGT1A8 protein results in increased metabolism of Hymecromone] which results in increased chemical synthesis of 4-methylumbelliferyl glucuronide] (PMID 31812603)
- [UGT1A8 protein results in increased glucuronidation of Hymecromone] which results in increased chemical synthesis of 4-methylumbelliferyl glucuronide (PMID 33290829)
- [UGT1A8 protein results in increased metabolism of Hymecromone] which results in increased chemical synthesis of 4-methylumbelliferyl glucuronide (PMID 31812603)
- Diclofenac inhibits the reaction [[UGT1A9 protein results in increased glucuronidation of Hymecromone] which results in increased chemical synthesis of 4-methylumbelliferyl glucuronide] (PMID 33290829)
- pterostilbene inhibits the reaction [[UGT1A9 protein results in increased metabolism of Hymecromone] which results in increased chemical synthesis of 4-methylumbelliferyl glucuronide] (PMID 31812603)
- [UGT1A9 protein results in increased glucuronidation of Hymecromone] which results in increased chemical synthesis of 4-methylumbelliferyl glucuronide (PMID 33290829)
- [UGT1A9 protein results in increased metabolism of Hymecromone] which results in increased chemical synthesis of 4-methylumbelliferyl glucuronide (PMID 31812603)
- Androsterone inhibits the reaction [[UGT2B15 protein results in increased glucuronidation of Hymecromone] which results in increased chemical synthesis of 4-methylumbelliferyl glucuronide] (PMID 33290829)
- pterostilbene inhibits the reaction [[UGT2B15 protein results in increased metabolism of Hymecromone] which results in increased chemical synthesis of 4-methylumbelliferyl glucuronide] (PMID 31812603)
- [UGT2B15 protein results in increased glucuronidation of Hymecromone] which results in increased chemical synthesis of 4-methylumbelliferyl glucuronide (PMID 33290829)
- [UGT2B15 protein results in increased metabolism of Hymecromone] which results in increased chemical synthesis of 4-methylumbelliferyl glucuronide (PMID 31812603)
- [UGT2B17 protein results in increased glucuronidation of Hymecromone] which results in increased chemical synthesis of 4-methylumbelliferyl glucuronide (PMID 33290829)
- belinostat inhibits the reaction [[UGT2B4 protein results in increased glucuronidation of Hymecromone] which results in increased chemical synthesis of 4-methylumbelliferyl glucuronide] (PMID 33290829)
- pterostilbene inhibits the reaction [[UGT2B4 protein results in increased metabolism of Hymecromone] which results in increased chemical synthesis of 4-methylumbelliferyl glucuronide] (PMID 31812603)
- [UGT2B4 protein results in increased glucuronidation of Hymecromone] which results in increased chemical synthesis of 4-methylumbelliferyl glucuronide (PMID 33290829)
- [UGT2B4 protein results in increased metabolism of Hymecromone] which results in increased chemical synthesis of 4-methylumbelliferyl glucuronide (PMID 31812603)
- Androsterone inhibits the reaction [[UGT2B7 protein results in increased glucuronidation of Hymecromone] which results in increased chemical synthesis of 4-methylumbelliferyl glucuronide] (PMID 33290829)
- belinostat inhibits the reaction [[UGT2B7 protein results in increased glucuronidation of Hymecromone] which results in increased chemical synthesis of 4-methylumbelliferyl glucuronide] (PMID 33290829)
- pterostilbene inhibits the reaction [[UGT2B7 protein results in increased metabolism of Hymecromone] which results in increased chemical synthesis of 4-methylumbelliferyl glucuronide] (PMID 31812603)
- [UGT2B7 protein results in increased glucuronidation of Hymecromone] which results in increased chemical synthesis of 4-methylumbelliferyl glucuronide (PMID 33290829)
- [UGT2B7 protein results in increased metabolism of Hymecromone] which results in increased chemical synthesis of 4-methylumbelliferyl glucuronide (PMID 31812603)
